EC 4.1.1.17: ornithine decarboxylase (BRENDA) (part 6 of 10)
Reaction: L-ornithine = putrescine + CO2
kcat/KM in Trypanosoma brucei: 0.00027 mM-1 s-1 for L-ornithine (mutant enzyme D364E, at pH 7.5 and 37°C) [Smithson 2010]; 18.9 mM-1 s-1 for L-ornithine (wild type enzyme, at pH 7.5 and 37°C) [Smithson 2010]; 37 mM-1 s-1 for L-ornithine (mutant enzyme S396A, at pH 7.5 and 37°C) [Smithson 2010]
Source tissue in Trypanosoma brucei: trypomastigote [Phillips 1988]
Variants in Trypanosoma brucei: K69A (ODC copurifies with amines, e.g. putrescine, similar affinity for pyridoxal 5'-phosphate as wild-type) [Osterman 1999]; K69R (0.02% of wild-type activity, binds diamines and amino acids with higher affinity than wild-type ODC) [Osterman 1999]; C360A (2% of wild-type activity) [Jackson 2000]; C360S (0.1% of wild-type activity) [Jackson 2000]; C114A (59% of wild-type activity) [Myers 2001]; C360A (3% of wild-type activity) [Myers 2001]; D137A (103% of wild-type activity) [Myers 2001]; D361A (33% of wild-type activity) [Myers 2001]; E36A (59% of wild-type activity) [Myers 2001]; F170A (53% of wild-type activity) [Myers 2001]; F397A (0.3% of wild-type activity) [Myers 2001]; F400A (0.15% of wild-type activity) [Myers 2001]; I291A (20% of wild-type activity) [Myers 2001]; K141A (3% of wild-type activity) [Myers 2001]; K169A (1% of wild-type activity) [Myers 2001]; K294A (8% of wild-type activity) [Myers 2001]; L330A (29% of wild-type activity) [Myers 2001]; L363A (36% of wild-type activity) [Myers 2001]; N398A (3% of wild-type activity) [Myers 2001]; Q116A (67% of wild-type activity) [Myers 2001]; S395A (6% of wild-type activity) [Myers 2001]; T93A (61% of wild-type activity) [Myers 2001]; V392A (10% of wild-type activity) [Myers 2001]; W356A (17% of wild-type activity) [Myers 2001]; Y317A (10% of wild-type activity) [Myers 2001]; Y323A (0.4% of wild-type activity) [Myers 2001]; Y331A (64% of wild-type activity) [Myers 2001]; Y389A (no activity) [Myers 2001]; F397A (0.6% of wild-type activity) [Jackson 2003a]; K294A (mutation increases the disorder of residues Leu166 - Ala172 and increases the population of inactive conformations) [Jackson 2004]; D364E (the mutant shows almost no activity compared to the wild type enzyme) [Smithson 2010]; S396A (the mutant shows about 2fold increased activity compared to the wild type enzyme) [Smithson 2010]
Subunits in Trypanosoma brucei: dimer (2 * 45000, SDS-PAGE) [Phillips 1988, Phillips 1987]; dimer (ODC is an obligate homodimer) [Myers 2001]
Molecular weight in Trypanosoma brucei: 45000 Da (2 * 45000, SDS-PAGE) [Phillips 1988, Phillips 1987]; 90000 Da (native enzyme, gel filtration) [Phillips 1988]; 92000 Da (recombinant enzyme, gel filtration) [Phillips 1988]; 100000 Da (gel filtration) [Phillips 1987]
Stability in Trypanosoma brucei: the enzyme is stable compared to mammalia or Crithida fasciculata and Phytomonas sp. enzymes, which are rapidly degraded, overview [Persson 2007]
Crystal structure in Trypanosoma brucei: ODC complexed with putrescine, 25 mg/ml ODC in 10 mM HEPES, pH 7.2, 450 mM NaCl, 10 mM dithiothreitol, 0.5 mM EDTA, 0.01% Brij-20, are preincubated with 15 mM D-ornithine for 10 min at room temperatur before crystallization, crystals are obtained at 16°C by vapor diffusion mixing equal volumes of ODC-D-ornithine mixture and well solution containing 20% polyethylene glycol 3350, 200 mM NaOAc, 100 mM HEPES, pH 7.5 and 10 mM dithiothreitol [Jackson 2000]; co-crystallization with D-ornithine and geneticin sulfate, 23 mg/ml ODC in 10 mM HEPES, pH 7.2, 50 mM NaCl, 10 mM dithiothreitol, 0.5 mM EDTA, 0.01% Brij-20, is preincubated with 25 mM D-ornithine and 100 mM geneticin sulfate for 10 min at room temperature, equal volumes of preincubated enzyme and well solution consisting of 20% polyethylene glycol 3350, 100 mM HEPES, pH 8.0, 10 mM dithiothreitol, 25 mM D-ornithine, pH 7.5, and 100 mM geneticine are used to form crystal drops, crystals diffract to 2.5 A [Jackson 2003b]; mutant K294A in complex with substrate analogue D-ornithine [Jackson 2004]
Cloning in Trypanosoma brucei: expression in Escherichia coli [Phillips 1988, Grishin 1996, Osterman 1999, Jackson 2000, Myers 2001, Jackson 2003a]; expressed in Escherichia coli BL21(DE3) cells [Smithson 2010]
Purification in Trypanosoma brucei: recombinant ODC [Osterman 1999, Jackson 2000, Myers 2001, Jackson 2003a]; Ni2+-NTA-agarose column chromatography and Superdex 200 gel filtration [Smithson 2010]
Application in Trypanosoma brucei: drug development (the enzyme of the parasite is a potential target for the development of new drugs for treatment of disease such as African sleeping sickness) [Persson 2007]
Names used in Trypanosoma brucei: ODC [Osterman 1999, Jackson 2000, Myers 2001, Jackson 2003a, Jackson 2003b, Persson 2007, Smithson 2010, Ivanov 2010]

Protein in Escherichia coli: studied in [Kyriakidis 1983a, Morris 1983, Pantazaki 1999]; speC (P21169) [Choi 2014]
Natural substrates and products in Escherichia coli: L-ornithine -> putrescine + CO2 [Pantazaki 1999]
Substrates and products in Escherichia coli: L-Orn -> Putrescine + CO2 [Kyriakidis 1983a, Morris 1983]; L-ornithine -> putrescine + CO2 [Choi 2014]
Cofactors in Escherichia coli: pyridoxal 5'-phosphate (cofactor) [Morris 1983]
Inhibitors (-) in Escherichia coli: Ornithine decarboxylase antizyme (purification of the protein inhibitor) [Kyriakidis 1983a]; antizyme (non-competitive inhibitor protein isolated from Thermus thermophilus or Escherichia coli, almost complete inhibition at higer concentrations) [Pantazaki 1999]
KM in Escherichia coli: 3.6 mM for L-Orn (degradative ornithine decarboxylase) [Morris 1983]; 5.6 mM for L-Orn (biosynthetic ornithine decarboxylase) [Morris 1983]; 0.6 mM for L-ornithine (mutant I163T, pH 7.0, temperature not specified in the publication) [Choi 2014]; 0.6 mM for L-ornithine (mutant I163T/E165T, pH 7.0, temperature not specified in the publication) [Choi 2014]; 0.7 mM for L-ornithine (mutant E165T, pH 7.0, temperature not specified in the publication) [Choi 2014]; 1.1 mM for L-ornithine (mutant I163V/E165V, pH 7.0, temperature not specified in the publication) [Choi 2014]; 1.3 mM for L-ornithine (mutant I163V, pH 7.0, temperature not specified in the publication) [Choi 2014]; 1.4 mM for L-ornithine (mutant E165V, pH 7.0, temperature not specified in the publication) [Choi 2014]; 1.5 mM for L-ornithine (mutant I163A, pH 7.0, temperature not specified in the publication) [Choi 2014]; 1.5 mM for L-ornithine (mutant I163S, pH 7.0, temperature not specified in the publication) [Choi 2014]; 1.7 mM for L-ornithine (mutant I163G, pH 7.0, temperature not specified in the publication) [Choi 2014]; 1.9 mM for L-ornithine (mutant E165S, pH 7.0, temperature not specified in the publication) [Choi 2014]; 2.4 mM for L-ornithine (mutant E165A, pH 7.0, temperature not specified in the publication) [Choi 2014]; 3 mM for L-ornithine (mutant E165G, pH 7.0, temperature not specified in the publication) [Choi 2014]; 3.3 mM for L-ornithine (wild-type, pH 7.0, temperature not specified in the publication) [Choi 2014]
kcat in Escherichia coli: 3.4 s-1 for L-ornithine (wild-type, pH 7.0, temperature not specified in the publication) [Choi 2014]; 3.6 s-1 for L-ornithine (mutant I163A, pH 7.0, temperature not specified in the publication) [Choi 2014]; 4.2 s-1 for L-ornithine (mutant I163G, pH 7.0, temperature not specified in the publication) [Choi 2014]; 4.4 s-1 for L-ornithine (mutant I163V, pH 7.0, temperature not specified in the publication) [Choi 2014]; 4.8 s-1 for L-ornithine (mutant E165A, pH 7.0, temperature not specified in the publication) [Choi 2014]; 5.6 s-1 for L-ornithine (mutant E165G, pH 7.0, temperature not specified in the publication) [Choi 2014]; 7.4 s-1 for L-ornithine (mutant I163S, pH 7.0, temperature not specified in the publication) [Choi 2014]; 10.1 s-1 for L-ornithine (mutant E165S, pH 7.0, temperature not specified in the publication) [Choi 2014]; 10.1 s-1 for L-ornithine (mutant I163T, pH 7.0, temperature not specified in the publication) [Choi 2014]; 10.9 s-1 for L-ornithine (mutant E165V, pH 7.0, temperature not specified in the publication) [Choi 2014]; 24.8 s-1 for L-ornithine (mutant E165T, pH 7.0, temperature not specified in the publication) [Choi 2014]; 25.7 s-1 for L-ornithine (mutant I163V/E165V, pH 7.0, temperature not specified in the publication) [Choi 2014]; 38.5 s-1 for L-ornithine (mutant I163T/E165T, pH 7.0, temperature not specified in the publication) [Choi 2014]
kcat/KM in Escherichia coli: 1 mM-1 s-1 for L-ornithine (wild-type, pH 7.0, temperature not specified in the publication) [Choi 2014]; 1.8 mM-1 s-1 for L-ornithine (mutant I163T, pH 7.0, temperature not specified in the publication) [Choi 2014]; 1.9 mM-1 s-1 for L-ornithine (mutant E165G, pH 7.0, temperature not specified in the publication) [Choi 2014]; 2 mM-1 s-1 for L-ornithine (mutant E165A, pH 7.0, temperature not specified in the publication) [Choi 2014]; 2.3 mM-1 s-1 for L-ornithine (mutant I163V/E165V, pH 7.0, temperature not specified in the publication) [Choi 2014]; 2.4 mM-1 s-1 for L-ornithine (mutant I163A, pH 7.0, temperature not specified in the publication) [Choi 2014]; 2.5 mM-1 s-1 for L-ornithine (mutant I163G, pH 7.0, temperature not specified in the publication) [Choi 2014]; 3.5 mM-1 s-1 for L-ornithine (mutant I163V, pH 7.0, temperature not specified in the publication) [Choi 2014]; 3.7 mM-1 s-1 for L-ornithine (mutant E165T, pH 7.0, temperature not specified in the publication) [Choi 2014]; 4.8 mM-1 s-1 for L-ornithine (mutant I163S, pH 7.0, temperature not specified in the publication) [Choi 2014]; 5.2 mM-1 s-1 for L-ornithine (mutant E165S, pH 7.0, temperature not specified in the publication) [Choi 2014]; 6.4 mM-1 s-1 for L-ornithine (mutant I163T/E165T, pH 7.0, temperature not specified in the publication) [Choi 2014]; 7.6 mM-1 s-1 for L-ornithine (mutant E165V, pH 7.0, temperature not specified in the publication) [Choi 2014]
Specific activity in Escherichia coli: 99 µmol/min/mg (biosynthetic ornithine decarboxylase) [Morris 1983]; 130 µmol/min/mg (degradative ornithine decarboxylase) [Morris 1983]
Variants in Escherichia coli: E165A (1.9fold increase in catalytic efficiency) [Choi 2014]; E165G (1.8fold increase in catalytic efficiency) [Choi 2014]; E165S (5.1fold increase in catalytic efficiency) [Choi 2014]; E165T (36fold increase in catalytic efficiency) [Choi 2014]; E165V (7.4fold increase in catalytic efficiency) [Choi 2014]; I163A (2.4fold increase in catalytic efficiency) [Choi 2014]; I163G (2.4fold increase in catalytic efficiency) [Choi 2014]; I163S (4.7fold increase in catalytic efficiency) [Choi 2014]; I163T (17.6fold increase in catalytic efficiency) [Choi 2014]; I163T/E165T (62.5fold increase in catalytic efficiency) [Choi 2014]; I163V (3.4fold increase in catalytic efficiency) [Choi 2014]; I163V/E165V (22.7fold increase in catalytic efficiency) [Choi 2014]
Subunits in Escherichia coli: dimer (2 * 81000, biosynthetic ornithine decarboxylase) [Morris 1983]; dimer (2 * 80000, degradative ornithine decarboxylase) [Morris 1983]
Molecular weight in Escherichia coli: 80000 Da (2 * 80000, degradative ornithine decarboxylase) [Morris 1983]; 81000 Da (2 * 81000, biosynthetic ornithine decarboxylase) [Morris 1983]
pH optimum in Escherichia coli: 6.9 (degradative ornithine decarboxylase) [Morris 1983]; 8.3 (biosynthetic ornithine decarboxylase) [Morris 1983]
Crystal structure in Escherichia coli: homology modeling based on the crystal structure of ODC from Lactobacillus 30a, PDB entry 1ORD. The model reveals an unusually deep and narrow shape of the substrate tunnel. Amino acids at the substrate entry site are V156, D160, I163, E165, E689, and Q691 [Choi 2014]
Purification in Escherichia coli: a biosynthetic ornithine decarboxylase and a degradative ornithine decarboxylase [Morris 1983]
Names used in Escherichia coli: dODC (degradative ornithine decarboxylase) [Morris 1983]; ODC [Pantazaki 1999]; SpeC [Choi 2014]

Protein in Entamoeba histolytica: studied in [Arteaga-Nieto 1996, Arteaga-Nieto 2002, Teran-Figueroa 2009]; strain HM1: IMSS [Rosas-Arreguin 2008]; CL6EHI_100430 (Q58P26) (clone 6) [Jhingran 2008]; CL6EHI_100430 (Q58P26) [Preeti 2012, Preeti 2013]
Natural substrates and products in Entamoeba histolytica: L-Orn -> ? (key enzyme in polyamine metabolism) [Arteaga-Nieto 1996]; L-ornithine -> putrescine + CO2 (involved in polyamine biosynthesis) [Arteaga-Nieto 2002]; L-ornithine -> putrescine + CO2 [Rosas-Arreguin 2008, Teran-Figueroa 2009]; L-ornithine -> putrescine + CO2 (ornithine decarboxylase, the first and rate-limiting enzyme in the polyamine biosynthetic pathway, is a highly regulated enzyme) [Jhingran 2008]
Substrates and products in Entamoeba histolytica: L-Orn -> Putrescine + CO2 [Arteaga-Nieto 1996]; L-ornithine -> putrescine + CO2 [Arteaga-Nieto 2002, Preeti 2012]; L-ornithine -> putrescine + CO2 (the wild-type enzyme's substrate binding site is mutated at three amino acids D332, D361, and Y323 leading to reduced substrate binding activity, computational modelling, overview) [Jhingran 2008]; no activity using arginine and lysine as substrates [Jhingran 2008]; no activity with D-ornithine [Preeti 2012]
Cofactors in Entamoeba histolytica: pyridoxal 5'-phosphate (absolutely required for activity) [Arteaga-Nieto 2002]; pyridoxal 5'-phosphate (bindig site structure, modelling) [Jhingran 2008]; pyridoxal 5'-phosphate (protein has conserved pyridoxal 5'-phosphate binding residues) [Preeti 2013]
Inhibitors (-) in Entamoeba histolytica: 1,3-diaminopropane [Arteaga-Nieto 1996]; 1,4-Diamino-2-butanone [Arteaga-Nieto 1996]; putrescine [Arteaga-Nieto 1996]; spermidine [Arteaga-Nieto 1996]; spermine [Arteaga-Nieto 1996]; 1,3-diaminopropane (10 mM, approx. 60% inhibition) [Arteaga-Nieto 2002]; 1,4-Diamino-2-butanone (5 mM, complete inhibition) [Arteaga-Nieto 2002]; not inhibited by alpha-difluoromethylornithine [Arteaga-Nieto 2002]; G418 [Rosas-Arreguin 2008]; metronidazole [Rosas-Arreguin 2008]; 12-15% inhibition at 4-8 mg/ml by an ethanolic extract from the stem bark of Bursera fagaroides, collected during January 2004 in the region of Capula, Michoacan, Mexico, on ODC activity in vitro and on the growth of Entamoeba histolytica, overview [Rosas-Arreguin 2008]; no inhibition of the Entamoeba histolytica enzyme by specific irreversible ODC inhibitor alpha-difluoromethylornithine, DFMO, the recombinant enzyme shows altered amino acid sequence and three-dimensional structure, Entamoeba histolytica putative ODC has a putative binding site for DFMO with substituted disrupted amino acids D332, D361, and Y323 by H296, F305, and N334, through which this inhibitor interacts with the protein [Jhingran 2008]; enzyme from Entamoeba histolytica is resistant to the irreversible inhibitor of ornithine decarboxylases, a-difluoromethylornithine. crystallographic data [Preeti 2013]
Specific activity in Entamoeba histolytica: 24.8 µmol/min/mg [Arteaga-Nieto 2002]; 0.0219 µmol/min/mg (purified recombinant enzyme) [Jhingran 2008]
Localisation in Entamoeba histolytica: cytosol [Rosas-Arreguin 2008]; plasma membrane [Teran-Figueroa 2009]; vesicle [Teran-Figueroa 2009]
Source tissue in Entamoeba histolytica: trophozoite [Rosas-Arreguin 2008, Teran-Figueroa 2009]
Variants in Entamoeba histolytica: the wild-type enzyme's substrate binding site is mutated at three amino acids D332, D361, and Y323 leading to reduced substrate binding activity, computational modelling, overview [Jhingran 2008]; C334A (mutation of a putative active site at the dimer interface, completely abolishes enzyme activity. Partial restoration of the enzyme activity is observed when inactive K57A and C334A mutants are mixed, confirming that the dimer is the active form) [Preeti 2012]; G361Y (mutation at dimer interface, abolishes enzyme activity and destabilizes the dimer) [Preeti 2012]; K157A (mutation at dimer interface, abolishes enzyme activity and destabilizes the dimer) [Preeti 2012]; K57A (mutation of a putative active site at the dimer interface, completely abolishes enzyme activity. Partial restoration of the enzyme activity is observed when inactive K57A and C334A mutants are mixed, confirming that the dimer is the active form) [Preeti 2012]
Subunits in Entamoeba histolytica: pentamer (5 * 45000, SDS-PAGE) [Arteaga-Nieto 2002]; x * 46000, about, sequence calculation, x * 48000, recombinant His- and S-tagged enzyme, SDS-PAGE [Jhingran 2008]; structural analysis and modelling [Jhingran 2008]; dimer (2 * 46000, SDS-PAGE) [Preeti 2012]; dimer (2 * 44558, MALDI-TOF) [Preeti 2012]
Molecular weight in Entamoeba histolytica: 211000 Da (gel filtration) [Arteaga-Nieto 1996]; 45000 Da (5 * 45000, SDS-PAGE) [Arteaga-Nieto 2002]; 216000 Da (gel filtration) [Arteaga-Nieto 2002]; 46000 Da (x * 46000, about, sequence calculation, x * 48000, recombinant His- and S-tagged enzyme, SDS-PAGE) [Jhingran 2008]; 48000 Da (x * 46000, about, sequence calculation, x * 48000, recombinant His- and S-tagged enzyme, SDS-PAGE) [Jhingran 2008]; 46000 Da (SDS-PAGE) [Teran-Figueroa 2009]; 44558 Da (2 * 44558, MALDI-TOF) [Preeti 2012]; 46000 Da (2 * 46000, SDS-PAGE) [Preeti 2012]; 90000 Da (gel filtration and SDS-PAGE, protein cross-linked by glutaraldehyde) [Preeti 2012]; 90670 Da (dimeric enzyme, MALDI-TOF) [Preeti 2012]
pH optimum in Entamoeba histolytica: 8.5-9 [Arteaga-Nieto 1996]; 7.5 (assay at) [Jhingran 2008]
pH range in Entamoeba histolytica: 8-9.5 (pH 8.0: about 50% of maximal activity, pH 9.5: about 73% of maximal activity) [Arteaga-Nieto 1996]
Temperature optimum in Entamoeba histolytica: 37 °C (assay at) [Jhingran 2008]
pI in Entamoeba histolytica: 5.61 (sequence calculation) [Jhingran 2008]
Stability in Entamoeba histolytica: lability increases during purification [Arteaga-Nieto 1996]; dithiothreitol stabilizes the enzyme [Jhingran 2008]
Storage in Entamoeba histolytica: -70°C, 2 years, no loss of activity [Arteaga-Nieto 2002]; 4°C, 1 month, no loss of activity [Arteaga-Nieto 2002]
Crystal structure in Entamoeba histolytica: circular dichroism analysis reveals 39% alpha-helix, 25% beta-sheets and 36% random coils. Modeling of the enzyme dimer shows two separate active sites at the dimer interface with Lys57 and Cys334 residues of opposite monomers contributing to each active site [Preeti 2012]; C-terminally truncated enzyme, to 2.8 a resolution. Comparison with other ornithine decarboxylase homologs. Resistance to the irreversible inhibitor of ornithine decarboxylases, a-difluoromethylornithine, is due to substitution of key substrate binding residues in active site pocket. Additionally, a few more substitutions similar to antizyme inhibitor, a non-functional homologue of ornithine decarboxylases, are present [Preeti 2013]
Cloning in Entamoeba histolytica: ODC is encoded by a single-copy gene located on a 1900 kb chromosome, DNA and amino acid sequence determination and analysis, phylogenetic tree, overexpression of the His- and S-tagged enzyme in Escherichia coli [Jhingran 2008]; expressed in Escherichia coli BL21(DE3) cells [Teran-Figueroa 2009]; expression in Escherichia coli [Preeti 2012]
Purification in Entamoeba histolytica: partial [Arteaga-Nieto 1996]; ammonium sulfate, DEAE Bio-Gel, Bio-Gel, Affi-Gel 501 [Arteaga-Nieto 2002]; recombinant His- and S-tagged enzyme from Escherichia coli by nickel affinity chromatography [Jhingran 2008]; Ni-affinity column chromatography [Teran-Figueroa 2009]
Names used in Entamoeba histolytica: ODC [Arteaga-Nieto 2002, Rosas-Arreguin 2008, Jhingran 2008, Teran-Figueroa 2009]

Protein in Plasmodium falciparum: studied in [Assaraf 1988, Krause 2000, Wrenger 2001, Birkholtz 2003, van Brummelen 2008]; Q9U8D4 (bifunctional S-adenosylmethionine decarboxylase/ornithine decarboxylase) [Birkholtz 2004]
Natural substrates and products in Plasmodium falciparum: L-Orn -> ? (key enzyme in polyamine metabolism) [Assaraf 1988]; L-ornithine -> putrescine + CO2 [Krause 2000, Birkholtz 2003]; L-ornithine -> putrescine + CO2 (first step in polyamine biosynthesis) [Wrenger 2001]; L-ornithine; comment, then products: the organism responds to alleviate the detrimental effects of polyamine depletion via regulation of its transcriptome and subsequently the proteome and metabolome, AdoMetDC/ODC transcriptome, proteome and metabolome analysis, overview putrescine + CO2 [van Brummelen 2008]; additional information; comment, then products: in the two rate-limiting enzymes of polyamine biosynthesis, ornithine decarboxylase, ODC, and S-adenosylmethionine decarboxylase, ADoMetDC EC 4.1.1.50, form a single bifunctional protein, AdoMetDC/ODC (not stated) [van Brummelen 2008]
Substrates and products in Plasmodium falciparum: L-Orn -> Putrescine + CO2 [Assaraf 1988]; L-ornithine -> putrescine + CO2 [Wrenger 2001, van Brummelen 2008]; bifunctional enzyme having both ODC and AdoMetDC, i.e. EC4.1.1.50, activity [Wrenger 2001]; L-ornithine -> putrescine + CO2 (bifunctional enzyme with ODC and S-adenosylmethionine decarboxylase activity, AdoMetDC component is located at the N-terminus and linked to ODC by approx. 180 amino acid residues) [Birkholtz 2003]; L-ornithine the organism responds to alleviate the detrimental effects of polyamine depletion via regulation of its transcriptome and subsequently the proteome and metabolome, AdoMetDC/ODC transcriptome, proteome and metabolome analysis, overview; products: putrescine + CO2 [van Brummelen 2008]; in the two rate-limiting enzymes of polyamine biosynthesis, ornithine decarboxylase, ODC, and S-adenosylmethionine decarboxylase, ADoMetDC EC 4.1.1.50, form a single bifunctional protein, AdoMetDC/ODC; products: (not stated) [van Brummelen 2008]
Cofactors in Plasmodium falciparum: pyridoxal 5'-phosphate (required) [Assaraf 1988]; pyridoxal 5'-phosphate [Birkholtz 2003]
Inhibitors (-) in Plasmodium falciparum: alpha-DL-difluoromethylornithine (irreversibel) [Assaraf 1988]; putrescine [Assaraf 1988, Krause 2000, Wrenger 2001]; alpha-difluoroornithine [Krause 2000]; CGP52622A (3-amino-oxy-1-propanamine analog, 0.00006 mM, 50% inhibition of recombinant Pf-Hinge-ODC) [Krause 2000]; CGP54619A (3-amino-oxy-1-propanamine analog, 0.000025 mM, 50% inhibition of recombinant Pf-Hinge-ODC) [Krause 2000]; spermidine (1 mM, 61% inhibition of recombinant-Hinge-ODC and 63% inhibition of recombinant PfODC) [Krause 2000]; alpha-difluoromethylornithine [Birkholtz 2003, van Brummelen 2008]; CGP52622A (0.000064 mM, 50% inhibition) [Birkholtz 2003]; CGP54169A (0.000025 mM, 50% inhibition) [Birkholtz 2003]; ODC inhibition decreases putrescine levels, AdoMetDC inhibition decreases the levels of both spermidine and spermine [van Brummelen 2008]
Ki in Plasmodium falciparum: 0.000008 mM for CGP54619A [Krause 2000]; 0.00002 mM for CGP52622A [Krause 2000]; 0.05 mM for putrescine (recombinant Pf-Hinge-ODC) [Krause 2000]; 0.09 mM for alpha-difluoroornithine (recombinant Pf-Hinge-ODC) [Krause 2000]; 0.16 mM for putrescine (recombinant PfODC domain) [Krause 2000]; 0.068 mM for putrescine [Wrenger 2001]; 0.088 mM for alpha-difluoromethylornithine [Birkholtz 2003]
KM in Plasmodium falciparum: 0.052 mM for L-Orn [Assaraf 1988]; 0.047 mM for L-ornithine (recombinant Pf-Hinge-ODC) [Krause 2000]; 0.16 mM for L-ornithine (recombinant PfODC domain) [Krause 2000]; 0.041 mM for L-ornithine (recombinant PfODC) [Wrenger 2001]
kcat in Plasmodium falciparum: 0.003 s-1 for L-ornithine (recombinant PfODC domain) [Krause 2000]; 0.006 s-1 for L-ornithine (recombinant Pf-Hinge-ODC) [Krause 2000]
Specific activity in Plasmodium falciparum: 7.8 µmol/min/mg [Assaraf 1988]; 0.0043 µmol/min/mg (recombinant pF-Hinge-ODC) [Krause 2000]; 0.0388 µmol/min/mg (recombinant PfODC) [Wrenger 2001]
Localisation in Plasmodium falciparum: cytosol [Assaraf 1988]
Variants in Plasmodium falciparum: enzyme activity is reduced up to 95% when the deletion of a parasite-specific insert occurs within the respective domain. Inserts mediate specific physical interactions between the two domains of the bifunctional enzyme that are essential for both S-adenosylmethionine decarboxylase and ornithine decarboxylase activities [Birkholtz 2004]; C1355A (8.7% of wild-type activity) [Wrenger 2001]; D1356A (8% of wild-type activity) [Wrenger 2001]; D1359A (3% of wild-type activity) [Wrenger 2001]; G1382Y (no ODC activity) [Wrenger 2001]; K868A (no ODC activity) [Wrenger 2001]; K970A (no ODC activity) [Wrenger 2001]; S73A (no AdometDC, i.e. ec4.1.1.50, activity, 90% of wild-type ODC activity) [Wrenger 2001]
Molecular weight in Plasmodium falciparum: 330000 Da (gel filtration) [Birkholtz 2004]
pH optimum in Plasmodium falciparum: 8 [Assaraf 1988, Wrenger 2001]; 7-8 (recombinant PfODC domain) [Krause 2000]; 7.5-8.5 (recombinant Pf-Hinge-ODC) [Krause 2000]
pH range in Plasmodium falciparum: 7-8.5 [Wrenger 2001]
Cloning in Plasmodium falciparum: expression of ODC domain, i.e. rPfODC, and ODC domain in conjunction with the preceeding part of the hinge region of the bifunctional ODC/AdoMetDC, i.e.rPfHinge-ODC, in Escherichia coli [Krause 2000]; expression of Strep-tactin-PfODC/AdoMetDC fusion in Escherichia coli [Wrenger 2001]; AdoMetDC/ODC transcriptome, proteome and metabolome analysis, overview [van Brummelen 2008]
Purification in Plasmodium falciparum: recombinant PfODC and Pf-Hinge-ODC [Krause 2000]; recombinant PfODC [Wrenger 2001]
Application in Plasmodium falciparum: medicine polyamine-depletion as an antimalarial strategy, cytostasis caused by the co-inhibition of S-adenosylmethionine decarboxylase/ornithine decarboxylase in Plasmodium falciparum Plasmodium falciparum [van Brummelen 2008]
Names used in Plasmodium falciparum: ODC [Krause 2000, van Brummelen 2008]; PfODC/AdoMetDC [Wrenger 2001]; PfAdoMetDC-ODC [Birkholtz 2003]; AdoMetDC/ODC [van Brummelen 2008]; S-adenosylmethionine decarboxylase/ornithine decarboxylase [van Brummelen 2008]
IC50 (mM) in Plasmodium falciparum: 1 alpha-difluoromethylornithine [van Brummelen 2008]

References:
[Phillips 1988] Phillips, M.A.; Coffino, P.; Wang, C.C. Trypanosoma brucei ornithine decarboxylase: enzyme purification, characterization, and expression in Escherichia coli (1988), J. Biol. Chem., 263, 17933-17941.
[Phillips 1987] Phillips, M.A.; Coffino, P.; Wang, C.C. Cloning and sequencing of the ornithine decarboxylase gene from Trypanosoma brucei. Implications for enzyme turnover and selective difluoromethylornithine inhibition (1987), J. Biol. Chem., 262, 8721-8727.
[Kyriakidis 1983a] Kyriakidis, D.A.; Heller, J.S.; Canellakis, E.S. Purification of ornithine decarboxylase antizymes (Escherichia coli) (1983), Methods Enzymol., 94, 193-199.
[Morris 1983] Morris, D.R.; Boeker, E.A. Biosynthetic and biodegradative ornithine and arginine decarboxylases from Escherichia coli (1983), Methods Enzymol., 94, 125-134.
[Arteaga-Nieto 1996] Arteaga-Nieto, P.; Villagomez-Castro, J.C.; Calvo-Mendez, C.; Lopez-Romero, E. Partial purification and characterization of ornithine decarboxylase from Entamoeba histolytica (1996), Int. J. Parasitol., 26, 253-260.
[Assaraf 1988] Assaraf, Y.G.; Kahana, C.; Spira, D.T.; Bachrach, U. Plasmodium falciparum: purification, properties, and immunochemical study of ornithine decarboxylase, the key enzyme in polyamine biosynthesis (1988), Exp. Parasitol., 67, 20-30.
[Grishin 1996] Grishin, N.V.; Osterman, A.L.; Goldsmith, E.J.; Phillips, M.A. Crystallization and preliminary X-ray studies of ornithine decarboxylase from Trypanosoma brucei (1996), Proteins Struct. Funct. Genet., 24, 272-273.
[Krause 2000] Krause, T.; Luersen, K.; Wrenger, C.; Gilberger, T.W.; Muller, S.; Walter, R.D. The ornithine decarboxylase domain of the bifunctional ornithine decarboxylase/S-adenosylmethionine decarboxylase of Plasmodium falciparum: recombinant expression and catalytic properties of two different constructs (2000), Biochem. J., 352, 287-292.
[Birkholtz 2004] Birkholtz, L.M.; Wrenger, C.; Joubert, F.; Wells, G.A.; Walter, R.D.; Louw, A.I. Parasite-specific inserts in the bifunctional S-adenosylmethionine decarboxylase/ornithine decarboxylase of Plasmodium falciparum modulate catalytic activities and domain interactions (2004), Biochem. J., 377, 439-448.
[Osterman 1999] Osterman, A.L.; Brooks, H.B.; Jackson, L.; Abbott, J.J.; Phillips, M.A. Lysine-69 plays a key role in catalysis by ornithine decarboxylase through acceleration of the Schiff base formation, decarboxylation, and product release steps (1999), Biochemistry, 38, 11814-11826.
[Jackson 2000] Jackson, L.K.; Brooks, H.B.; Osterman, A.L.; Goldsmith, E.J.; Phillips, M.A. Altering the reaction specificity of eukaryotic ornithine decarboxylase (2000), Biochemistry, 39, 11247-11257.
[Myers 2001] Myers, D.P.; Jackson, L.K.; Ipe, V.G.; Murphy, G.E.; Phillips, M.A. Long-range interactions in the dimer interface of ornithine decarboxylase are important for enzyme function (2001), Biochemistry, 40, 13230-13236.
[Jackson 2003a] Jackson, L.K.; Brooks, H.B.; Myers, D.P.; Phillips, M.A. Ornithine decarboxylase promotes catalysis by binding the carboxylate in a buried pocket containing phenylalanine 397 (2003), Biochemistry, 42, 2933-2940.
[Arteaga-Nieto 2002] Arteaga-Nieto, P.; Lopez-Romero, E.; Teran-Figueroa, Y.; Cano-Canchola, C.; Luna Arias, J.P.; Flores-Carreon, A.; Calvo-Mendez, C. Entamoeba histolytica: purification and characterization of ornithine decarboxylase (2002), Exp. Parasitol., 101, 215-222.
[Wrenger 2001] Wrenger, C.; Luersen, K.; Krause, T.; Muller, S.; Walter, R.D. The Plasmodium falciparum bifunctional ornithine decarboxylase, S-adenosyl-L-methionine decarboxylase, enables a well balanced polyamine synthesis without domain-domain interaction (2001), J. Biol. Chem., 276, 29651-29656.
[Jackson 2003b] Jackson, L.K.; Goldsmith, E.J.; Phillips, M.A. X-ray structure determination of Trypanosoma brucei ornithine decarboxylase bound to D-ornithine and to G418: insights into substrate binding and ODC conformational flexibility (2003), J. Biol. Chem., 278, 22037-22043.
[Pantazaki 1999] Pantazaki, A.A.; Anagnostopoulos, C.G.; Lioliou, E.E.; Kyriakidis, D.A. Characterization of ornithine decarboxylase and regulation by its antizyme in Thermus thermophilus (1999), Mol. Cell. Biochem., 195, 55-64.
[Birkholtz 2003] Birkholtz, L.; Joubert, F.; Neitz, A.W.; Louw, A.I. Comparative properties of a three-dimensional model of Plasmodium falciparum ornithine decarboxylase (2003), Proteins, 50, 464-473.
[Jackson 2004] Jackson, L.K.; Baldwin, J.; Akella, R.; Goldsmith, E.J.; Phillips, M.A. Multiple active site conformations revealed by distant site mutation in ornithine decarboxylase (2004), Biochemistry, 43, 12990-12999.
[Persson 2007] Persson, L. Ornithine decarboxylase and S-adenosylmethionine decarboxylase in trypanosomatids (2007), Biochem. Soc. Trans., 35, 314-317.
[Rosas-Arreguin 2008] Rosas-Arreguin, P.; Arteaga-Nieto, P.; Reynoso-Orozco, R.; Villagomez-Castro, J.C.; Sabanero-Lopez, M.; Puebla-Perez, A.M.; Calvo-Mendez, C. Bursera fagaroides, effect of an ethanolic extract on ornithine decarboxylase (ODC) activity in vitro and on the growth of Entamoeba histolytica (2008), Exp. Parasitol., 119, 398-402.
[van Brummelen 2008] van Brummelen, A.C.; Olszewski, K.L.; Wilinski, D.; Llinas, M.; Louw, A.I.; Birkholtz, L.M. Co-inhibition of Plasmodium falciparum S-adenosylmethionine decarboxylase/ornithine decarboxylase reveals perturbation-specific compensatory mechanisms by transcriptome, proteome and metabolome analyses (2008), J. Biol. Chem., 284, 4635-4646.
[Jhingran 2008] Jhingran, A.; Padmanabhan, P.K.; Singh, S.; Anamika, K.; Bakre, A.A.; Bhattacharya, S.; Bhattacharya, A.; Srinivasan, N.; Madhubala, R. Characterization of the Entamoeba histolytica ornithine decarboxylase-like enzyme (2008), PLoS Negl. Trop. Dis., 2, e115.
[Teran-Figueroa 2009] Teran-Figueroa, Y.; Arteaga-Nieto, P.; Bethancourt-Rodriguez, A.; Labra-Barrios, M.L.; Luna-Arias, J.P.; Flores-Carreon, A.; Cano-Canchola, C.; Lopez-Romero, E.; Calvo-Mendez, C. Entamoeba histolytica, heterologous expression and in situ immunolocalization of ornithine decarboxylase (EhODC) (2009), Exp. Parasitol., 123, 99-104.
[Smithson 2010] Smithson, D.C.; Lee, J.; Shelat, A.A.; Phillips, M.A.; Guy, R.K. Discovery of potent and selective inhibitors of Trypanosoma brucei ornithine decarboxylase (2010), J. Biol. Chem., 285, 16771-16781.
[Ivanov 2010] Ivanov, I.P.; Firth, A.E.; Atkins, J.F. Recurrent emergence of catalytically inactive ornithine decarboxylase homologous forms that likely have regulatory function (2010), J. Mol. Evol., 70, 289-302.
[Choi 2014] Choi, H.; Kyeong, H.; Choi, J.; Kim, H. Rational design of ornithine decarboxylase with high catalytic activity for the production of putrescine (2014), Appl. Microbiol. Biotechnol., 98, 7483-7490.
[Preeti 2012] Preeti, R.J.; Tapas, S.; Kumar, P.; Madhubala, R.; Tomar, S. Biochemical, mutational and in silico structural evidence for a functional dimeric form of the ornithine decarboxylase from Entamoeba histolytica (2012), PLoS Negl. Trop. Dis., 6, e1559.
[Preeti 2013] Preeti, A.R.; Tapas, S.; Kumar, P.; Madhubala, R.; Tomar, S. Structural insight into DFMO resistant ornithine decarboxylase from Entamoeba histolytica: an inkling to adaptive evolution (2013), PLoS ONE, 8, e53397.